Mcpt1 (MGI:MGI:96937)
Organism: Mus musculus
Type: Gene Ontology causal activity model

Annotated activities:
- Mcpt1 acts causally upstream of or within cellular response to xenobiotic stimulus [PMID 24486487]
Other statements:
- Mcpt1 (located in extracellular region) [PMID 23460747]
- Mcpt1 (located in intracellular anatomical structure (part of uterus; part of mast cell)) [PMID 9360993]